lasalocid biosynthetic gene cluster from Streptomyces lasaliensis (MIBiG BGC0000087)

Organism: Streptomyces lasaliensis (NCBI taxon 324833)
Biosynthetic class: PKS
Locus: FM173265.1
Annotation: completeness unknown, quality questionable.

Compounds
- lasalocid: C34H53NaO8, 612.3638 Da; SMILES CCC(C1C(CC(O1)(CC)C2CCC(C(O2)C)(CC)O)C)C(=O)C(C)C(C(C)CCC3=C(C(=C(C=C3)C)O)C(=O)[O-])O.[Na+]; bioactivity: antibacterial, antiprotozoal; database ids pubchem:2724110

Genes, in cluster order
- CAQ64671.1 (270 aa, - strand): hypothetical protein
- CAQ64672.1 (302 aa, - strand): Ku70/Ku80 protein
- CAQ64673.1 (226 aa, - strand): putative secreted protein
- CAQ64674.1 (465 aa, - strand): putative MFS-type efflux protein. predicted role: transport
- pseudo5478_6051 (190 aa, + strand)
- CAQ64676.1 (402 aa, - strand): IS10 transposase
- pseudo7374_7788 (138 aa, + strand)
- pseudo7897_9088 (397 aa, + strand)
- pseudo9093_9519 (141 aa, + strand). predicted role: biosynthetic, additional; domains fabH
- las1 (CAQ64680.1; 249 aa, - strand): thioesterase. predicted role: biosynthetic, additional; domain order Thioesterase; EC 3.1.2.14
- las2 (CAQ64681.1; 518 aa, - strand): putative resistance protein, transporter. predicted role: transport
- las3 (CAQ64682.1; 161 aa, + strand): putative transcriptional regulator
- las4 (CAQ64683.1; 912 aa, + strand): LuxR-family transcriptional regulator. predicted role: regulatory
- las5 (CAQ64684.1; 454 aa, + strand): crotonyl-CoA reductase. predicted role: biosynthetic, additional; domain order PKS_ER
- las6 (CAQ64685.1; 573 aa, - strand): 3-hydroxyacyl-CoA dehydrogenase. predicted role: biosynthetic, additional
- lasAI (CAQ64686.1; 4986 aa, + strand): lasalocid modular polyketide synthase. predicted role: biosynthetic; domain order PKS_KS(Hybrid-KS) - PKS_AT - ACP - PKS_KS(Modular-KS) - PKS_AT - PKS_DH - PKS_KR - ACP - PKS_KS(Modular-KS) - PKS_AT - PKS_DH - PKS_ER - PKS_KR - PKS_PP - PKS_Docking_Cterm
- lasAII (CAQ64687.1; 5469 aa, + strand): lasalocid modular polyketide synthase. predicted role: biosynthetic; domain order PKS_Docking_Nterm - PKS_KS(Modular-KS) - PKS_AT - PKS_DH - PKS_KR - ACP - PKS_KS(Modular-KS) - PKS_AT - PKS_DH - PKS_ER - PKS_KR - ACP - PKS_KS(Modular-KS) - PKS_AT - PKS_KR - PKS_PP - PKS_Docking_Cterm
- lasAIII (CAQ64688.1; 1108 aa, + strand): lasalocid modular polyketide synthase. predicted role: biosynthetic; domain order PKS_Docking_Nterm - PKS_KS(Modular-KS) - PKS_AT - PKS_PP - PKS_Docking_Cterm
- lasAIV (CAQ64689.1; 1647 aa, + strand): lasalocid modular polyketide synthase. predicted role: biosynthetic; domain order PKS_Docking_Nterm - PKS_KS(Modular-KS) - PKS_AT - PKS_KR - PKS_PP - PKS_Docking_Cterm
- lasAV (CAQ64690.1; 3679 aa, + strand): lasalocid modular polyketide synthase. predicted role: biosynthetic; domain order PKS_Docking_Nterm - PKS_KS(Modular-KS) - PKS_AT - PKS_DH - PKS_ER - PKS_KR - ACP - PKS_KS(Modular-KS) - PKS_AT - PKS_KR - PKS_PP - PKS_Docking_Cterm
- lasAVI (CAQ64691.1; 1877 aa, + strand): lasalocid modular polyketide synthase. predicted role: biosynthetic; domain order PKS_Docking_Nterm - PKS_KS(Modular-KS) - PKS_AT - PKS_DH - PKS_KR - PKS_PP - PKS_Docking_Cterm
- lasAVII (CAQ64692.1; 1311 aa, + strand): lasalocid modular polyketide synthase. predicted role: biosynthetic; domain order PKS_KS(Modular-KS) - PKS_AT - ACP - Thioesterase
- las7 (CAQ64693.1; 122 aa, - strand): hypothetical protein. domain order Polyketide_cyc2
- lasC (CAQ64694.1; 472 aa, + strand): tetronomycin epoxidase. predicted role: biosynthetic, additional
- lasB (CAQ64695.1; 282 aa, + strand): epoxide hydrolase
- CAQ64696.1 (309 aa, + strand): serine-type D-Ala-D-Ala carboxypeptidase. predicted role: biosynthetic, additional; EC 3.4.16.4
- CAQ64697.1 (253 aa, - strand): hypothetical protein
- CAQ64698.1 (241 aa, + strand): hypothetical protein
- CAQ64699.1 (71 aa, - strand): hypothetical protein
- CAQ64700.1 (262 aa, + strand): hypothetical protein
- CAQ64701.1 (201 aa, - strand): TetR family transcriptional regulator. predicted role: regulatory
- CAQ64702.1 (248 aa, + strand): probable glucose dehydrogenase. predicted role: biosynthetic, additional; domain order PKS_KR
- CAQ64703.1 (189 aa, + strand): hypothetical protein
- CAQ64704.1 (152 aa, + strand): hypothetical protein
- CAQ64705.1 (329 aa, - strand): peptidase U61 LD-carboxypeptidase A
- CAQ64706.1 (76 aa, + strand): hypothetical protein
- CAQ64707.1 (51 aa, - strand): hypothetical protein
- CAQ64708.1 (187 aa, - strand): TetR family transcriptional regulator. predicted role: regulatory
- CAQ64709.1 (278 aa, - strand): hydrolase. predicted role: biosynthetic, additional; domains PF00561, Abhydrolase_6
- CAQ64710.1 (156 aa, + strand): hypothetical protein
- CAQ64711.1 (115 aa, + strand): hypothetical protein
- CAQ64712.1 (104 aa, - strand): hypothetical protein
- CAQ64713.1 (166 aa, - strand): cupin domain protein
- CAQ64714.1 (167 aa, - strand): MarR family transcriptional regulator. predicted role: regulatory
- CAQ64715.1 (314 aa, + strand): alcohol dehydrogenase zinc-binding domain protein. predicted role: biosynthetic, additional; domain order PKS_ER
- CAQ64716.1 (297 aa, - strand): AraC family transcriptional regulator. predicted role: regulatory
- CAQ64717.1 (1101 aa, + strand): glycoside hydrolase family 2, sugar binding
- CAQ64718.1 (359 aa, + strand): sugar ABC transporter, solute-binding protein. predicted role: transport
- rbsA (CAQ64719.1; 562 aa, + strand): sugar uptake ABC transporter, ATP-binding protein. predicted role: transport; EC 3.6.3.17
- CAQ64720.1 (322 aa, + strand): sugar uptake ABC transporter, permease protein. predicted role: transport
- rbsC (CAQ64721.1; 341 aa, + strand): sugar ABC transporter, permease protein. predicted role: transport
- CAQ64722.1 (338 aa, + strand): LacI-family transcriptional regulator. predicted role: regulatory
- adpA (CAQ64723.1; 152 aa, - strand): AraC family transcriptional regulator. predicted role: regulatory

References: PMID 19025863